MNXR171713: reaction in the MetaNetX namespace

Reaction: AH2 + dehydroprobetaenone I = A + probetaenone I
Not balanced or not checked.

The same reaction in each source database:
- Rhea 61864: dehydroprobetaenone I + AH2 = probetaenone I + A
